Organism: Homo sapiens

Regulation collected from pathway and interaction resources:
- AR (Androgen receptor) regulates transcription of [this gene product] [HTRIdb; PMID 20610535]
- FOXP3 (Forkhead box protein P3) regulates transcription of [this gene product] [HTRIdb; PMID 20554955]
- GATA3 (Trans-acting T-cell-specific transcription factor GATA-3) induces transcription of [this gene product] [HTRI, HTRIdb, DoRothEA confidence D; PMID 19559773]
- Binding partners, no direction known: EXOC7 [HPRD, SPIKE; PMID 16189514]; WBP11 [HPRD, SPIKE; PMID 16189514, 16713569]; ZYX [HuRI, IntAct; PMID 29892012, 31515488, 32296183]

Intercellular roles and location: intracellular

Target: RTN4IP1
Identifier: Q8WWV3
Protein name: NAD(P)H oxidoreductase RTN4IP1, mitochondrial